Candidate Homo sapiens genes, from OCR of the figure and alias matching: GC, TLR4, IL18, IL10, RPE

Caption: Graphical Abstract. (1) The general eye structure. (2) The main cellular types involved in the retinal structure: MC microglial cells; GC ganglion cells; BC bipolar cells; RPE retinal pigmented cells; Cones and Rods. (3) The pro-inflammatory signaling triggered by both TLR4 or cytokine receptors such as TNFα activates Tak1. These proteins recruit three Tab monomers, which phosphorylates and activates Tak1. Tak1 is a nodal molecule responsible to activate the inhibitor of kinase kappa (IKκ) and consequently the canonical pro-inflammatory pathway orchestrated by NF-κB. On the other hand, omega-3 fatty acid from flaxseed oil activates GPR120 receptor in the cell membrane. GPR120 recruit beta-arrestin2 protein which detached the protein complex formed by Tab and Tak1 inhibiting the pro-inflammatory cascade.
Paper: Omega-3 from Flaxseed Oil Protects Obese Mice Against Diabetic Retinopathy Through GPR120 Receptor. Marcella Neves Dátilo, et al. Sci Rep. 2018;8:14318. PMC6156233, F6
Pathway figure: Graphical Abstract
